Signaling by ROBO receptors

Organism: Homo sapiens
Source: Reactome R-HSA-376176

The Roundabout (ROBO) family encodes transmembrane receptors that regulate axonal guidance and cell migration. The major function of the Robo receptors is to mediate repulsion of the navigating growth cones. There are four human Robo homologues, ROBO1, ROBO2, ROBO3 and ROBO4. Most of the ROBOs have the similar ectodomain architecture as the cell adhesion molecules, with five Ig domains followed by three FN3 repeats, except for ROBO4. ROBO4 has two Ig and two FN3 repeats. The cytoplasmic domains of ROBO receptors are in general poorly conserved. However, there are four short conserved cytoplasmic sequence motifs, named CC0-3, that serve as binding sites for adaptor proteins. The ligands for the human ROBO1 and ROBO2 receptors are the three SLIT proteins SLIT1, SLIT2, and SLIT3; all of the SLIT proteins contain a tandem of four LRR (leucine rich repeat) domains at the N-terminus, termed D1-D4, followed by six EGF (epidermal growth factor)-like domains, a laminin G like domain (ALPS), three EGF-like domains, and a C-terminal cysteine knot domain. Most SLIT proteins are cleaved within the EGF-like region by unknown proteases (reviewed by Hohenster 2008, Ypsilanti and Chedotal 2014, Blockus and Chedotal 2016). NELL2 is a ligand for ROBO3 (Jaworski et al. 2015).
SLIT protein binding modulates ROBO interactions with the cytosolic adaptors. The cytoplasmic domain of ROBO1 and ROBO2 determines the repulsive responses of these receptors. Based on the studies from both invertebrate and vertebrate organisms it has been inferred that ROBO induces growth cone repulsion by controlling cytoskeletal dynamics via either Abelson kinase (ABL) and Enabled (Ena), or RAC1 activity (reviewed by Hohenster 2008, Ypsilanti and Chedotal 2014, Blockus and Chedotal 2016). While there is some redundancy in the function of ROBO receptors, ROBO1 is implicated as the predominant receptor for axon guidance in ventral tracts, and ROBO2 is the predominant receptor for axon guidance in dorsal tracts. ROBO2 also repels neuron cell bodies from the floor plate (Kim et al. 2011).
In addition to regulating axon guidance, ROBO1 and ROBO2 receptors are also implicated in regulation of proliferation and transition of primary to intermediate neuronal progenitors through a poorly characterized cross-talk with NOTCH-mediated activation of HES1 transcription (Borrell et al. 2012).
Thalamocortical axon extension is regulated by neuronal activity-dependent transcriptional regulation of ROBO1 transcription. Lower neuronal activity correlates with increased ROBO1 transcription, possibly mediated by the NFKB complex (Mire et al. 2012).
It is suggested that the homeodomain transcription factor NKX2.9 stimulates transcription of ROBO2, which is involved in regulation of motor axon exit from the vertebrate spinal code (Bravo-Ambrosio et al. 2012).
Of the four ROBO proteins, ROBO4 is not involved in neuronal system development but is, instead, involved in angiogenesis. The interaction of ROBO4 with SLIT3 is involved in proliferation, motility and chemotaxis of endothelial cells, and accelerates formation of blood vessels (Zhang et al. 2009).
Evidence (PubMed): 23083737, 18363568, 21820427, 25300136, 27578174, 22772332, 19741192, 26586761, 22399681

Parent pathway: Axon guidance
Sub-pathways:
- SLIT2:ROBO1 increases RHOA activity
- Regulation of cortical dendrite branching
- Regulation of commissural axon pathfinding by SLIT and ROBO
- Inactivation of CDC42 and RAC1
- Regulation of expression of SLITs and ROBOs
- Role of ABL in ROBO-SLIT signaling
- ROBO receptors bind AKAP5
- Activation of RAC1

Steps, following the curated links (steps without a link are placed after those that make their inputs):

1. ROBO1 binds SLIT2
ROBO1 [plasma membrane] + SLIT2(31-1529) [extracellular region] -> ROBO1:SLIT2 [plasma membrane]
SLIT2 ligand forms a complex with the ROBO1 receptor (Brose et al. 1999). The SLIT family consists of three members that are all expressed in the ventral midline (floor plate) of the neural tube. SLIT1 is predominantly expressed in the nervous system whereas SLIT2 and SLIT3 are also expressed outside the nervous system.
SLIT proteins are the ligands for the ROBO receptors. In humans, there are four ROBO genes: ROBO1, ROBO2, ROBO3 and ROBO4. The extracellular domain of ROBO comprises five Ig domains and three FN domains except for ROBO4 (two Ig + two FN). Ig1 and Ig2 domains of ROBO1 and ROBO2 are highly conserved and are important for SLIT binding. The concave face of SLIT's second LRR domain accommodates the Ig1 and Ig2 domains of ROBO1 and ROBO2. ROBO3 does not bind SLITs (Camurri et al. 2005, Mambetisaeva et al. 2005, Zelina et al. 2014, Jaworski et al. 2015). SLIT binding with ROBO4 is controversial as the interaction is weak and it has been observed using the in-vitro methods (Wang et al. 1999, Brose et al. 1999, Piper et al. 2003, Andrews et al. 2007).
Binding of secreted (cleaved) SLIT2 to ROBO1 and ROBO2 is involved in fasciculation (bundling) of motor axons, which facilitates axon pathfinding and muscle innervation (Jaworski and Tessier-Lavigne 2012).
Where:
  ROBO1:SLIT2 = complex of ROBO1, SLIT2(31-1529)
Evidence (PubMed): 12508280, 10102268, 10102266, 22306607, 16226035, 17553100, 25433640, 26586761, 15768400
Follows, from another pathway: SLIT2 gene expression is stimulated by ISL1 (in Regulation of expression of SLITs and ROBOs); ROBO1 gene expression is inhibited by LHX2 (in Regulation of expression of SLITs and ROBOs)
Followed by: step 4, step 2
Leads on, in another pathway, to: ARHGAP39 (Vilse) binds ROBO1:SLIT2 (in Inactivation of CDC42 and RAC1); NCK binds ROBO1:SLIT2 (in Activation of RAC1); SRGAP binds ROBO1:SLIT2 (in Inactivation of CDC42 and RAC1); SLIT2-bound ROBO1 binds MYO9B (in SLIT2:ROBO1 increases RHOA activity); Interaction of ABL with ROBO1:SLIT2 (in Role of ABL in ROBO-SLIT signaling)

2. Ena/VASP proteins bind ROBO1:SLIT2 complex
ROBO1:SLIT2 [plasma membrane] + Ena/VASP Proteins [cytosol] -> SLIT2:ROBO1:Ena/VASP proteins [plasma membrane]
Ena/VASP proteins (ENAH, EVL and VASP) are required in part for ROBO's repulsive output. Ena/VASP proteins are drawn as effectors downstream of Robo signaling via a direct interaction with ROBO. ROBO's CC2 (LPPPP) motif is the consensus binding site for the EVH1 domain of Ena/VASP proteins.
The Ena/VASP family of proteins has a universal role in control of cell motility and actin dynamics. These proteins consist of an N-terminal EVH1 domain, a central proline rich region, which acts as a ligand for the actin monomer binding protein Profilin (PFN), as well as several SH3 domain-containing proteins, such as ABL, and a C-terminal EVH2 domain involved in oligomerization and F-actin binding (Bashaw et al. 2000).
Where:
  Ena/VASP Proteins = any of ENAH, EVL, VASP
  SLIT2:ROBO1:Ena/VASP proteins = complex of ROBO1:SLIT2, Ena/VASP Proteins
Evidence (PubMed): 10892742
Followed by: step 3

3. Recruitment of Profilin by Ena/VASP proteins
PFN [cytosol] + SLIT2:ROBO1:Ena/VASP proteins [plasma membrane] -> SLIT2:ROBO1:Ena/VASP:PFN [plasma membrane]
Ena/VASP proteins (ENAH, EVL1 and VASP) enhance actin filament elongation via the recruitment of profilin:actin complexes to the tips of spreading lamellipodia. Profilin (PFN1 or PFN2) binds to the central proline rich domain of an Ena/VASP protein (Bashaw et al. 2000).
Where:
  PFN = any of PFN1, PFN2
  SLIT2:ROBO1:Ena/VASP:PFN = complex of PFN, SLIT2:ROBO1:Ena/VASP proteins
Evidence (PubMed): 10892742

4. SLIT2:ROBO1 binds CXCR4
ROBO1:SLIT2 + CXCR4:CXCL12 -> CXCL12:CXCR4:ROBO1:SLIT2
Compartment: plasma membrane
SLIT2-activated ROBO1 receptor can form a complex with a G-protein coupled receptor (GPCR) CXCR4 (Prasad et al. 2007), resulting in downregulation of CXCR4 signaling (Prasad et al. 2004, Prasad et al. 2007). Formation of the complex between ROBO1 and CXCR4, which involves the CC3 motif of ROBO1, does not interfere with CXCR4 binding to its ligand, CXCL12 (Prasad et al. 2007). SLIT-ROBO signaling may also downregulate CXCR4 expression (Marlow et al. 2008). Downregulation of CXCL12-CXCR4 signaling is thought to contribute to SLIT-ROBO-mediated inhibition of cell migration (Prasad et al. 2004, Prasad et al. 2007, Marlow et al. 2008).
Where:
  CXCR4:CXCL12 = complex of CXCR4, CXCL12(22-93)
  CXCL12:CXCR4:ROBO1:SLIT2 = complex of ROBO1:SLIT2, CXCR4:CXCL12
Evidence (PubMed): 17565045, 18829537, 14645233
Follows, from another pathway: Receptors CXCR4 and 7 bind CXCL12 ligand (in Chemokine receptors bind chemokines)

5. Proteolytic processing of SLIT
SLIT2(31-1529) -> Slit2-C + Slit2-N
Compartment: extracellular region
Catalyst: Unidentified protease [cytosol], peptidase activity (EC 3.4)
The full length SLIT proteins are secreted and, when not bound to ROBO receptors, are indirectly associated with the plasma membrane via the extracellular matrix proteins. These full length SLITs undergo posttranslational modification and proteolytic processing to generate an N-terminal fragment (SLIT2-N) and a corresponding C-terminal fragment (SLIT2-C). SLIT2 is cleaved within the EGF repeats, between EGF5 and EGF6, by unknown proteases. Cleavage of SLIT proteins is evolutionarily conserved, although the molecular biological significance is unknown. The N-terminal fragment of SLIT2 stimulates growth and branching of dorsal root ganglia (DRG) axons, and this activity is opposed by un-cleaved SLIT. The stimulation of axon branching is mediated by ROBO receptors. Additional functional differences between the full-length and N-terminal forms have been discovered in their abilities to repel different populations of axons and dendrites. Finally, SLIT can attract migrating muscles in the fly, and also human endothelial cells, both via ROBO receptors (Brose et al. 1999, Wang et al. 1999).
SLIT C-terminal fragments may transduce signaling independently of ROBO receptors and Neuropilins (semaphorin receptors) by directly binding to Plexin A1 (Delloye-Bourgeois et al. 2015).
Evidence (PubMed): 10102268, 10102266, 25485759
Follows, from another pathway: SLIT2 gene expression is stimulated by ISL1 (in Regulation of expression of SLITs and ROBOs)
Followed by: step 6

6. Glypican-1 (GPC1) binds SLIT2
GPC1:HSPG [plasma membrane] + SLIT2,SLIT2 cleavage fragments [extracellular region] -> Slit2:Glypican-1 [plasma membrane]
SLIT2 and both its natural cleavage products bind glypican-1 (GPC1), a glycosyl phosphatidyl inositol (GPI) anchored heparan sulfate proteoglycan (HSPG), through its C-terminus. Besides glypican-1, other HSPG may also be involved in SLIT2 binding. GPC1:HSPG is important for high affinity binding of SLIT to its receptor and for the repulsive activity of SLIT. SLIT-ROBO signaling strictly requires binding to heparan sulfate. HSPGs may also modulate the extracellular distribution or stability of SLIT proteins (Ronca et al. 2001, Zhang et al. 2004).
Where:
  GPC1:HSPG = complex of Heparan sulfate N-acetyl-alpha-D-glucosaminide, GPC1
  Heparan sulfate N-acetyl-alpha-D-glucosaminide = heparan sulfate N-acetyl-alpha-D-glucosaminide polyanion
  SLIT2,SLIT2 cleavage fragments = any of SLIT2(31-1529), Slit2-C, Slit2-N
  Slit2:Glypican-1 = complex of GPC1:HSPG, SLIT2,SLIT2 cleavage fragments
Evidence (PubMed): 11375980, 15063764
Follows, from another pathway: SLIT2 gene expression is stimulated by ISL1 (in Regulation of expression of SLITs and ROBOs)

7. ROBO1,ROBO2 bind SLIT3
ROBO1,ROBO2 [plasma membrane] + 2 SLIT3 [extracellular region] -> SLIT3:ROBO1,ROBO2 [plasma membrane]
Based on studies in mice, SLIT3 can bind to both ROBO1 and ROBO2 receptors (Mommersteeg et al. 2013). The interaction between SLIT3 and ROBO2 contributes to targeting of axons of olfactory sensory neurons (Cho et al. 2012).
Where:
  ROBO1,ROBO2 = any of ROBO1, ROBO2
  SLIT3:ROBO1,ROBO2 = any of ROBO1:SLIT3, ROBO2:SLIT3
  ROBO1:SLIT3 = complex of ROBO1, SLIT3
  ROBO2:SLIT3 = complex of SLIT3, ROBO2
Evidence (PubMed): 23255421, 22981605
Follows, from another pathway: ROBO1 gene expression is inhibited by LHX2 (in Regulation of expression of SLITs and ROBOs); ROBO2 gene transcription is stimulated by HOXA2 and inhibited by LHX2 (in Regulation of expression of SLITs and ROBOs)
Leads on, in another pathway, to: DCC interaction with ROBO1 (in Netrin-1 signaling)

8. ROBO1 binds NRP1
ROBO1 + NRP1 -> ROBO1:NRP1
Compartment: plasma membrane
Based on studies in mice, ROBO1 binds semaphorin receptor NRP1. Other NRP1-binding proteins, such as NRP2, Plexin A1 and Plexin A2, also co-immunoprecipitate with ROBO1, but it is thought that the direct interaction involves ROBO1 and NRP1 only. ROBO1 binds to NRP1 via Ig1and Ig2 domains in the extracellular region of ROBO1. Interaction with ROBO1 may increase the stability of NRP1 and NRP1-associated proteins, or increase their abundance at the plasma membrane. Semaphorins direct the migration of cortical interneurons, and mice deficient in Robo1 function show reduced responsiveness of cortical interneurons to semaphorins (Hernandez-Miranda et al. 2011).
Where:
  ROBO1:NRP1 = complex of ROBO1, NRP1
Follows, from another pathway: ROBO1 gene expression is inhibited by LHX2 (in Regulation of expression of SLITs and ROBOs)

9. ROBO1 binds FLRT3
FLRT3 + SLIT1:ROBO1 -> SLIT1:ROBO1:FLRT3
Compartment: plasma membrane
Based on studies in mice, ROBO1, activated by SLIT1 binding, forms a complex with FLRT3. This interaction involves the intracellular domains of FLRT3 and ROBO1. FLRT3 is a member of the fibronectin leucine-rich repeat transmembrane protein family. The interaction of FLRT3 and ROBO1 in the presence of SLIT1 increases Netrin-1 attraction of thalamocortical axons by increasing the amount of DCC receptors at the plasma membrane via an unknown mechanism that may involve PKA activation (Leyva-Diaz et al. 2014).
Where:
  SLIT1:ROBO1 = complex of ROBO1, SLIT1
  SLIT1:ROBO1:FLRT3 = complex of FLRT3, SLIT1:ROBO1
Evidence (PubMed): 24560577
Follows, from another pathway: SLIT1 binds ROBO1,(ROBO2) (in Regulation of cortical dendrite branching)

10. SLITs bind keratan sulfate
SLIT2,(SLIT3) + Keratan sulfate -> SLIT2,(SLIT3):Keratan sulfate
Compartment: extracellular region
SLIT2 is expressed by corneal epithelial cells and able to bind to keratan sulfate, which is part of the corneal stroma extracellular matrix. This interaction may influence corneal nerve growth cone penetration. SLIT3 may also interact with keratan sulfate, as well as ROBO receptors ROBO1 and ROBO2 (Conrad et al. 2010).
Where:
  SLIT2,(SLIT3) = any of SLIT2(31-1529), SLIT3
  SLIT2,(SLIT3):Keratan sulfate = complex of SLIT2,(SLIT3), Keratan sulfate
Evidence (PubMed): 20375348
Follows, from another pathway: SLIT2 gene expression is stimulated by ISL1 (in Regulation of expression of SLITs and ROBOs)

11. ROBOs bind keratan sulfate
ROBO1,ROBO2 [plasma membrane] + Keratan sulfate [extracellular region] -> ROBO1,ROBO2:Keratan sulfate [plasma membrane]
ROBO receptors ROBO1 and ROBO2 interact with keratan sulfate through their extracellular regions (Conrad et al. 2010).
Where:
  ROBO1,ROBO2:Keratan sulfate = complex of ROBO1,ROBO2, Keratan sulfate
Evidence (PubMed): 20375348

12. ROBO2 binds SLIT2
SLIT2(31-1529) [extracellular region] + ROBO2 [plasma membrane] -> ROBO2:SLIT2 [plasma membrane]
ROBO2 receptor binds to SLIT2 ligand (Brose et al. 1999, Nguyen Ba-Charvet et al. 2001).
Where:
  ROBO2:SLIT2 = complex of SLIT2(31-1529), ROBO2
Evidence (PubMed): 10102268, 11404413
Follows, from another pathway: SLIT2 gene expression is stimulated by ISL1 (in Regulation of expression of SLITs and ROBOs); ROBO2 gene transcription is stimulated by HOXA2 and inhibited by LHX2 (in Regulation of expression of SLITs and ROBOs)
Leads on, in another pathway, to: DCC interaction with ROBO1 (in Netrin-1 signaling)

Genes (sub-pathways included) (210): ABL1, ABL2, ADRM1, AKAP5, ARHGAP39, CAP1, CAP2, CASC3, CDC42, CLASP1, CLASP2, COL4A5, CUL2, CXCL12, CXCR4, DAG1, DCC, EIF4A3, EIF4G1, ELOB, ELOC, ENAH, ETF1, EVL, FAU, FLRT3, GPC1, GSPT1, GSPT2, HOXA2, ISL1, J01866, LDB1, LHX2, LHX3, LHX4, LHX9, M11167, MAGOH, MAGOHB, MSI1, MYO9B, NCBP1, NCBP2, NCK1, NCK2, NELL2, NRP1, NTN1, PABPC1, PAK1, PAK2, PAK3, PAK4, PAK5, PAK6, PFN1, PFN2, PPP3CB, PRKACA, PRKACB, PRKACG, PRKAR2A, PRKCA, PSMA1, PSMA2, PSMA3, PSMA4, PSMA5, PSMA6, PSMA7, PSMB1, PSMB2, PSMB3, PSMB4, PSMB5, PSMB6, PSMB7, PSMC1, PSMC2, PSMC3, PSMC4, PSMC5, PSMC6, PSMD1, PSMD11, PSMD12, PSMD13, PSMD14, PSMD2, PSMD3, PSMD6, PSMD7, PSMD8, RAC1, RBM8A, RBX1, RHOA, RNPS1, ROBO1, ROBO2, ROBO3, ROBO3.1, RPL10, RPL10A, RPL10L, RPL11, RPL12, RPL13, RPL13A, RPL14, RPL15, RPL17, RPL18, RPL18A, RPL19, RPL21, RPL22, RPL22L1, RPL23, RPL23A, RPL24, RPL26, RPL26L1, RPL27, RPL27A, RPL28, RPL29, RPL3, RPL30, RPL31, RPL32, RPL34, RPL35, RPL35A, RPL36, RPL36A, RPL36AL, RPL37, RPL37A, RPL38, RPL39, RPL39L, RPL3L, RPL4, RPL41, RPL5, RPL6, RPL7, RPL7A, RPL8, RPL9, RPLP0, RPLP1, RPLP2, RPS10, RPS11, RPS12, RPS13, RPS14, RPS15, RPS15A, RPS16, RPS17, RPS18, RPS19, RPS2, RPS20, RPS21, RPS23, RPS24, RPS25, RPS26, RPS27, RPS27A, RPS27L, RPS28, RPS29, RPS3, RPS3A, RPS4X, RPS4Y1, RPS4Y2, RPS5, RPS6, RPS7, RPS8, RPS9, RPSA, SEM1, SLIT1, SLIT2, SLIT3, SOS1, SOS2, SRC, SRGAP1, SRGAP2, SRGAP3, UBA52, UBB, UBC, UPF2, UPF3A, UPF3B, USP33, V00589, VASP, X03205, ZSWIM8